EC 1.1.1.219: dihydroflavonol 4-reductase (BRENDA) (part 3 of 5)
Reaction: a (2R,3S,4S)-leucoanthocyanidin + NADP+ = a (2R,3R)-dihydroflavonol + NADPH + H+

Expression:
- flavanone 3-hydroxylase, dihydroflavonol 4-reductase and flavonoid 3',5'-hydrolase are expressed in progeny with colored tuber skin, while dihydroflavonol 4-reductase and flavonoid 3',5'-hydrolase are not expressed, and flavanone 3-hydroxylase is only weakly expressed, in progeny with white tuber skin. Expression is regulated by transcription factor Stan2; Solanum tuberosum [Jung 2009]
- anthocyanin levels shows a positive correlation with the expression of dihydroflavonol 4-reductase (up-regulated); Malus hybrid cultivar [Tian 2015b]
- anthocyanin levels shows a positive correlation with the expression of dihydroflavonol 4-reductase. Down-regulation of dihydroflavonol 4-reductase expression results in fading leaf color (down-regulated); Malus hybrid cultivar [Tian 2015b]
- down-regulated (decrease at stage of pigmentation inititation); Rhododendron x pulchrum [Nakatsuka 2008]
- down-regulated (ectopic expression of a heterologous flavonol synthase gene leads to the significant down-regulation of endogenous Nicotiana tabacum dihydroflavonol-4-reductase expression in genetically transformed tobacco lines, and promotes Nicotiana tabacum flavonol synthase expression albeit weakly. Conversely, the overexpression of introduced dihydroflavonol-4-reductase genes suppresses the expression of Nicotiana tabacum flavonol synthase and promotes the expression of Nicotiana tabacum dihydroflavonol-4-reductase); Nicotiana tabacum [Luo 2015]
- down-regulated (expression is down-regulated in response to drought stress and abscisic acid, and unaffected by gibberellic acid treatment); Camellia sinensis [Singh 2009]
- down-regulated (in response to drought stress); Camellia sinensis [Singh 2009]
- down-regulated (the abundance of endogenous McDFR transcripts is greatly reduced in TRV-McDFR infected leaves); Malus hybrid cultivar [Tian 2015a]
- GbDFR1 expression is induced by UVB radiation, abscisic acid, 5-aminolevulinic acid, and ethephon (up-regulated); Ginkgo biloba [Hua 2013]
- GbDFR1 expression is suppressed by salicylic acid (down-regulated); Ginkgo biloba [Hua 2013]
- GbDFR2 expression is induced by UVB radiation, abscisic acid, ethephon, and salicylic acid , and highly induced by wounding (up-regulated); Ginkgo biloba [Hua 2013]
- low-dose UV treatment, and 5-aminolevulinic acid, and salicylic acid have no obvious induction effect on GbDFR3 additional information; Ginkgo biloba [Hua 2013]
- no effect on GbDFR2 expression by 5-aminolevulinic acid additional information; Ginkgo biloba [Hua 2013]
- the GbDFR3 expression is downregulated by abscisic acid (down-regulated); Ginkgo biloba [Hua 2013]
- the GbDFR3 expression is induced by wounding and ethephon (up-regulated); Ginkgo biloba [Hua 2013]
- up-regulated (ectopic expression of a heterologous flavonol synthase gene leads to the significant down-regulation of endogenous Nicotiana tabacum dihydroflavonol-4-reductase expression in genetically transformed tobacco lines, and promotes Nicotiana tabacum flavonol synthase expression albeit weakly. Conversely, the overexpression of introduced dihydroflavonol-4-reductase genes suppresses the expression of Nicotiana tabacum flavonol synthase and promotes the expression of Nicotiana tabacum dihydroflavonol-4-reductase); Nicotiana tabacum [Luo 2015]
- up-regulated (expression is induced by methyl jasmonate, cold, H202 and heat irradiation); Carthamus tinctorius [Ahmad 2020]
- up-regulated (expression is up-regulated in response to wounding, with concomitant modulation of catechins content); Camellia sinensis [Singh 2009]
- up-regulated (in response to wounding, with concomitant modulation of catechins content. Expression is maximum in younger rather than older leaves); Camellia sinensis [Singh 2009]
- up-regulated (induction of gene BrDFR10 by cold stress dependent on the genotypes, overview); Brassica rapa subsp. pekinensis [Ahmed 2014]
- up-regulated (induction of gene BrDFR2 by cold stress dependent on the genotypes, overview); Brassica rapa subsp. pekinensis [Ahmed 2014]
- up-regulated (induction of gene BrDFR3 by cold stress dependent on the genotypes, overview); Brassica rapa subsp. pekinensis [Ahmed 2014]
- up-regulated (induction of gene BrDFR4 by cold stress dependent on the genotypes, overview); Brassica rapa subsp. pekinensis [Ahmed 2014]
- up-regulated (induction of gene BrDFR5 by cold stress dependent on the genotypes, overview); Brassica rapa subsp. pekinensis [Ahmed 2014]
- up-regulated (induction of gene BrDFR6 by cold stress dependent on the genotypes, overview); Brassica rapa subsp. pekinensis [Ahmed 2014]
- up-regulated (induction of gene BrDFR8 by cold stress dependent on the genotypes, overview); Brassica rapa subsp. pekinensis [Ahmed 2014]
- up-regulated (induction of gene BrDFR9 by cold stress dependent on the genotypes, overview); Brassica rapa subsp. pekinensis [Ahmed 2014]
- up-regulated (transcript level is significantly higher in red form of the plant than in the green form of plants); Perilla frutescens var. crispa [Fukushima 2015]
- wounding has no effect on GbDFR1 expression additional information; Ginkgo biloba [Hua 2013]

Localisation:
- cell membrane; Camellia nitidissima [Jiang 2020]
- cytoplasm; Camellia sinensis [Mei 2019]
- cytosol; Vitis bellula [Zhu 2018]
- membrane; Camellia sinensis [Singh 2009]
- nucleus; Camellia nitidissima [Jiang 2020]
- plasma membrane; Carthamus tinctorius [Ahmad 2020]

Source tissue:
- developmental gene expression pattern; Medicago truncatula [Xie 2004]
- enzyme expression analysis in different tissues and anthocyanidins contents, overview; Ipomoea batatas [Wang 2013]
- enzyme expression in two different varieties during six stages of flower development in tepal, stamen, and carpel tissues, enzyme expression increases in both varieties during flower developmental stages contantly, overview; Clivia miniata [Viljoen 2013]
- enzyme expression profile at different developmental stages of the flower bud and at different periods of flowering in different tissues, highest at period I in the tubular flower, lowest at peroid II in the receptable; Chrysanthemum x morifolium [Chen 2016]
- expression in all organs investigated; Fagopyrum esculentum subsp. esculentum [Katsu 2017]
- expression in all tissues analyzed, expression correlates positively with polyphenols but negatively with yellow coloration of petals; Camellia nitidissima [Jiang 2020]
- organ-specific DFR expression analysis; Brassica rapa subsp. pekinensis [Ahmed 2014]
- quantitative expression of DFR1 and DFR2 normalized to glyceraldehyde 3-phosphate dehydrogenase in receptacle and achenes of Fragaria fruits during the different stages of fruit development, overview; Fragaria x ananassa, Fragaria vesca [Miosic 2014]
- spathe; Anthurium andraeanum [Leonard 2008]
- transcripts are found in all tissues examined, but most concentrated in root; Populus trichocarpa [Huang 2012]
- bud (high expression level); Fagopyrum esculentum subsp. esculentum [Katsu 2017]
- callus; Pseudotsuga menziesii, Cryptomeria japonica, Oryza sativa [Stafford 1982, Ishikura 1988, Stafford 1984, Takahashi 2006, Hayashi 2005]
- callus (cultured from needles); Pseudotsuga menziesii [Stafford 1985]
- callus (cultured from petioles); Ginkgo biloba [Stafford 1985]
- callus a red callus line; Saussurea medusa [Li 2012]
- carpel; Clivia miniata [Viljoen 2013]
- cell suspension culture; Pseudotsuga menziesii [Stafford 1982, Stafford 1984]
- cell suspension culture (from needles); Pseudotsuga menziesii [Stafford 1985]
- cell suspension culture (from petioles); Ginkgo biloba [Stafford 1985]
- cell suspension culture (from young shoot apex); Cryptomeria japonica [Ishikura 1988]
- coleoptile; Triticum aestivum [Shin 2016]
- cotyledon; Ipomoea batatas [Wang 2013]
- expression level of SmDFR is higher in flowers compared with both leaves and roots; Saussurea medusa [Li 2012]
- flower; Matthiola incana, Gerbera hybrid cultivar, Dianthus caryophyllus, Rosa hybrid cultivar, Solanum lycopersicum, Callistephus chinensis, Medicago truncatula, Lilium sp., Saussurea medusa, Chrysanthemum x morifolium, Ginkgo biloba, Clivia miniata, Viola x wittrockiana, Muscari aucheri, Punica granatum [Heller 1985, Martens 2002, Xie 2004, Leonard 2008, Li 2012, Chen 2016, Hua 2013, Viljoen 2013, Li 2014, Liu 2019, Lim 2020, Kaur 2020]
- flower (expression in early and late flowering); Fragaria x ananassa, Fragaria vesca [Miosic 2014]
- flower (expression in early flowering); Fragaria x ananassa, Fragaria vesca [Miosic 2014]
- flower (expression in late flowering); Fragaria vesca [Miosic 2014]
- flower (higher expression in orange flowering, moderate expression in fading and yellow flowering); Carthamus tinctorius [Ahmad 2020]
- flower (quantitative enzyme expression analysis in flowers from different cultivars, overview); Delphinium grandiflorum, Delphinium nudicaule, Delphinium cardinale [Miyagawa 2015]
- flower bud; Brassica rapa subsp. pekinensis [Ahmed 2014]
- flower bud (enzyme expression profile at different developmental stages of the bud. The highest expression is observed at 50 days of the stage of flower bud differentiation period); Chrysanthemum x morifolium [Chen 2016]
- flower bud (high expression level); Brassica rapa subsp. pekinensis [Ahmed 2014]
- flower expression in flowers is about 8fold higher compared with leaves and roots; Saussurea medusa [Li 2012]
- fruit; Fragaria x ananassa, Malus hybrid cultivar, Vitis vinifera [Leonard 2008, Miosic 2014, Tian 2015b, Xie 2018]
- fruit (highest transcript activity in red fruits); Punica granatum [Kaur 2020]
- gynaeceum; Ginkgo biloba [Hua 2013]
- hypocotyl; Ipomoea batatas [Wang 2013]
- leaf; Onobrychis viciifolia, Medicago truncatula, Camellia sinensis var. sinensis, Saussurea medusa, Brassica rapa subsp. pekinensis, Ipomoea batatas, Malus hybrid cultivar, Vitis bellula, Punica granatum [Singh 1997, Xie 2004, Eungwanichayapant 2009, Li 2012, Ahmed 2014, Wang 2013, Tian 2015b, Zhu 2018, Kaur 2020]
- leaf (expression is maximal in younger rather than older leaves); Camellia sinensis [Singh 2009]
- leaf (expression is maximum in younger rather than older leaves); Camellia sinensis [Singh 2009]
- leaf (levels of anthocyanins and the transcript abundance of the anthocyanin biosynthetic gene, dihydroflavonol 4-reductase (McDFR) during the leaf development in two crabapple cultivars, overview. The concentrations of anthocyanins and flavonols correlate with leaf color and the expression of McDFR and McFLS influences their accumulation); Malus hybrid cultivar [Tian 2015a]
- leaf (low amount); Rhododendron x pulchrum [Nakatsuka 2008]
- leaf (young); Matthiola incana, Gerbera hybrid cultivar, Dianthus caryophyllus, Rosa hybrid cultivar, Solanum lycopersicum, Callistephus chinensis, Triticum aestivum [Martens 2002, Shin 2016]
- leaf expression in flowers is about 8fold higher compared with leaves and roots; Saussurea medusa [Li 2012]
- leaf young, high expression level; Ginkgo biloba [Hua 2013]
- periderm (flavanone 3-hydroxylase, dihydroflavonol 4-reductase and flavonoid 3',5'-hydrolase are expressed in progeny with colored tuber skin, while dihydroflavonol 4-reductase and flavonoid 3',5'-hydrolase are not expressed, and flavanone 3-hydroxylase is only weakly expressed, in progeny with white tuber skin. Expression is regulated by transcription factor Stan2); Solanum tuberosum [Jung 2009]
- petal; Matthiola incana, Gerbera hybrid cultivar, Dianthus caryophyllus, Rosa hybrid cultivar, Solanum lycopersicum, Callistephus chinensis, Rhododendron x pulchrum, Lilium sp., Brassica rapa subsp. pekinensis [Martens 2002, Nakatsuka 2008, Leonard 2008, Lee 2008]
- petal (expression is low or repressed in acyanic areas in petals); Viola x wittrockiana [Li 2014]
- petiole (isoform PtrDFR2 transcripts are more than twice as abundant as isoform DFR1 in young petioles and 15 times more abundant in old petioles); Populus trichocarpa [Huang 2012]
- plant; Oryza sativa [Hayashi 2005]
- pulp; Citrus sinensis [Lo Piero 2006]
- root; Saussurea medusa, Brassica rapa subsp. pekinensis, Ginkgo biloba, Ipomoea batatas [Li 2012, Ahmed 2014, Hua 2013, Wang 2013]
- root (high expression level); Fagopyrum esculentum subsp. esculentum [Katsu 2017]
- root (high expression level in root hair and epidermal cells of root tips); Lotus japonicus [Duan 2019]
- root (highest accumulation of transcripts); Populus trichocarpa [Huang 2012]
- root (preferential expression in root and seed); Fagopyrum esculentum subsp. esculentum [Katsu 2017]
- root expression in flowers is about 8fold higher compared with leaves and roots; Saussurea medusa [Li 2012]
- seed; Medicago truncatula [Xie 2004]
- seed (preferential expression in root and seed); Fagopyrum esculentum subsp. esculentum [Katsu 2017]
- seed coat; Ipomoea batatas [Wang 2013]
- seed coat (DFR activity is lower in YN01-429 as compared to N89-53 seed coats. Two copies of the DFR gene, which are both functional in YN01-429, homeoallelic repression or silencing, together they show very low expression levels (17fold fewer transcripts) relative to DFR acitvity in N89-53 seed coats); Brassica napus [Akhov 2009]
- seedling; Allium cepa, Triticum aestivum [Kim 2005, Shin 2016]
- sepal; Rhododendron x pulchrum [Nakatsuka 2008]
- shoot (mRNA accumulation of DFR is higher in the shoots than in the leaves); Camellia sinensis var. sinensis [Eungwanichayapant 2009]
- stamen; Rhododendron x pulchrum, Clivia miniata [Nakatsuka 2008, Viljoen 2013]
- stamen high expression level; Ginkgo biloba [Hua 2013]
- stem; Lotus japonicus, Brassica rapa subsp. pekinensis, Ginkgo biloba, Ipomoea batatas [Shimada 2005, Ahmed 2014, Hua 2013, Wang 2013]
- stem (high expression level in lower stem); Fagopyrum esculentum subsp. esculentum [Katsu 2017]
- stem (weak expression); Brassica rapa subsp. pekinensis [Ahmed 2014]
- tepal; Clivia miniata [Viljoen 2013]
- tissue expression profiles of DFR isozymes, overview. During the annual growth cycle, the GbDFRs are significantly correlated with anthocyanin accumulation in leaves; Ginkgo biloba [Hua 2013]

Variants:
- downregulation of IbDFR expression in transgenic sweet potato by RNAi approach; Ipomoea batatas [Wang 2013]
- expression of TaDFR-I from cultivar Iksan370 lines in Arabidopsis thaliana and detection of the presence of transcriptional regulatory factors similar to those of Arabidopsis that regulate TaDFR expression in response to various abiotic stresses; Triticum aestivum [Shin 2016]
- fusion of ADH to the N-terminal His-tag causes a strong improvement of about 95% in activity; Komagataella phaffii [Bulut 2016]
- overexpression of the isozyme in transgenic Nicotiana tabacum cv. Xanthi under control of the CaMV35S promotor does not lead to increased anthocyanin production in the flowers; Medicago truncatula [Xie 2004]
- overexpression of the isozyme in transgenic Nicotiana tabacum cv. Xanthi under control of the CaMV35S promotor leads to increased anthocyanin production in the flowers; Medicago truncatula [Xie 2004]
- strain DWRCBr57 with the recessive nonpurple phenotype has a transposon-related insertion in the DFR which is predicted to disrupt gene function. Non-purple strains bear an insertion mutation in exon 4 of the DFR gene. Some purple plants have an insertion mutation in the last intron; Brassica rapa [Wendell 2016]
- transgenic tobacco overexpressing tea cDNA encoding dihydroflavonol 4-reductase and anthocyanidin reductase induces early flowering, and better seed yield, and provides biotic stress tolerance; Camellia sinensis [Kumar 2013]
- transient overexpression of McDFR gene in the stem tips of the evergreen cultivar Strawberry Jelly promotes anthocyanin accumulation and a deep green coloration in most of the new buds.; Malus hybrid cultivar [Tian 2015a]
- N133D (site-directed mutagenesis,); Vitis vinifera [Petit 2007]
- N141A (mutation modifies the preference of DFRa for dihydroquercetin and dihydromyricetin, and also weakens its stability); Camellia sinensis [Mei 2019]
- N141D (mutation modifies the preference of DFRa for dihydroquercetin and dihydromyricetin, and also weakens its stability); Camellia sinensis [Mei 2019]

Subunits:
- 3D structure of the ternary complex, overview; Vitis vinifera [Petit 2007]
- sequence analysis and structure homology, overview; Brassica rapa subsp. pekinensis [Ahmed 2014]
- x * 34760, sequence calculation; Brassica rapa subsp. pekinensis [Ahmed 2014]
- x * 34860, sequence calculation; Brassica rapa subsp. pekinensis [Ahmed 2014]
- x * 35420, sequence calculation; Brassica rapa subsp. pekinensis [Ahmed 2014]
- x * 35520, sequence calculation; Brassica rapa subsp. pekinensis [Ahmed 2014]
- x * 35860, sequence calculation; Brassica rapa subsp. pekinensis [Ahmed 2014]
- x * 35910, sequence calculation; Brassica rapa subsp. pekinensis [Ahmed 2014]
- x * 36150, sequence calculation; Brassica rapa subsp. pekinensis [Ahmed 2014]
- x * 36320, sequence calculation; Brassica rapa subsp. pekinensis [Ahmed 2014]
- x * 37600, SDS-PAGE; Vitis vinifera [Xie 2018]
- x * 38000, calculated from sequence; Camellia sinensis [Mei 2019]
- x * 38670, calculated, x * 41000, SDS-PAGE of recombinant protein with fusion peptide; Camellia sinensis [Singh 2009]
- x * 39300, calculated from sequence; Lotus japonicus [Duan 2019]
- x * 39650, sequence calculation; Brassica rapa subsp. pekinensis [Ahmed 2014]
- x * 40450, sequence calculation; Brassica rapa subsp. pekinensis [Ahmed 2014]
- x * 40930, calculated from sequence, x * 41000, SDS-PAGE; Muscari aucheri [Liu 2019]
- x * 41000, SDS-PAGE; Camellia sinensis [Singh 2009]
- x * 41000, SDS-PAGE, x * 41400, calculated; Komagataella phaffii [Bulut 2016]
- x * 59700, calculated from sequence; Carthamus tinctorius [Ahmad 2020]
- x * 38600, SDS-PAGE; Saussurea medusa [Li 2012]

Molecular weight:
- 133000 Da (gel filtration with Sephadex G-150); Cryptomeria japonica [Ishikura 1988]
- 33500 Da (his-tagged DFR4b, SDS-PAGE); Lotus japonicus [Shimada 2005]
- 34762 Da; Brassica rapa subsp. pekinensis [Ahmed 2014]
- 34860 Da; Brassica rapa subsp. pekinensis [Ahmed 2014]
- 35420 Da; Brassica rapa subsp. pekinensis [Ahmed 2014]
- 35520 Da; Brassica rapa subsp. pekinensis [Ahmed 2014]
- 35860 Da; Brassica rapa subsp. pekinensis [Ahmed 2014]
- 35910 Da; Brassica rapa subsp. pekinensis [Ahmed 2014]
- 36158 Da; Brassica rapa subsp. pekinensis [Ahmed 2014]
- 36320 Da; Brassica rapa subsp. pekinensis [Ahmed 2014]
- 36600 Da (his-tagged DFR4a, SDS-PAGE); Lotus japonicus [Shimada 2005]
- 38010 Da (calculated from sequence of cDNA); Citrus sinensis [Lo Piero 2006]
- 38600 x * 38600, SDS-PAGE; Saussurea medusa [Li 2012]
- 38670 Da (sequence analysis); Camellia sinensis [Singh 2009]
- 38670 Da (x * 38670, calculated, x * 41000, SDS-PAGE of recombinant protein with fusion peptide); Camellia sinensis [Singh 2009]
- 39650 Da; Brassica rapa subsp. pekinensis [Ahmed 2014]
- 39900 Da (his-tagged DFR2, SDS-PAGE); Lotus japonicus [Shimada 2005]
- 40000 Da (his-tagged DFR3, SDS-PAGE); Lotus japonicus [Shimada 2005]
- 40300 Da (his-tagged DFR1, SDS-PAGE); Lotus japonicus [Shimada 2005]
- 40300 Da (his-tagged DFR5, SDS-PAGE); Lotus japonicus [Shimada 2005]
- 40450 Da; Brassica rapa subsp. pekinensis [Ahmed 2014]
- 41000 Da; Komagataella phaffii [Bulut 2016]
- 41000 Da (x * 38670, calculated, x * 41000, SDS-PAGE of recombinant protein with fusion peptide); Camellia sinensis [Singh 2009]
- 41000 Da (x * 41000, SDS-PAGE); Camellia sinensis [Singh 2009]
- 41400 Da; Komagataella phaffii [Bulut 2016]

pH optimum:
- 5.5; Komagataella phaffii [Bulut 2016]
- 5.5-6.5 (broad optimum); Matthiola incana [Heller 1985]
- 5.8-6.3 (dependent on the substrate); Fragaria x ananassa [Miosic 2014]
- 5.8-7.2; Carthamus tinctorius [Ahmad 2020]
- 6; Fragaria x ananassa [Miosic 2014]
- 6.2; Medicago truncatula [Xie 2004]
- 7; Medicago truncatula, Oryza sativa, Camellia sinensis [Xie 2004, Hayashi 2005, Mei 2019]
- 7 (assay at); Delphinium grandiflorum, Delphinium nudicaule, Delphinium cardinale [Miyagawa 2015]
- 7 (broad optimum with Tris buffer, sharp optimum with citric acid-sodium phosphate buffer); Cryptomeria japonica [Ishikura 1988]
- 7.5 (assay at); Matthiola incana, Gerbera hybrid cultivar, Dianthus caryophyllus, Rosa hybrid cultivar, Solanum lycopersicum, Callistephus chinensis, Fragaria x ananassa [Martens 2002, Cao 2010]

References:
[Stafford 1985] Stafford, H.A.; Lester, H.H. Flavan-3-ol biosynthesis. The conversion of (+)-dihydromyricetin to its flavan-3,4-diol (leucodelphinidin) and to (+)-gallocatechin by reductases extracted from tissue cultures of Ginkgo biloba and Pseudotsuga menziesii (1985), Plant Physiol., 78, 791-794.
[Heller 1985] Heller, W.; Forkmann, G.; Britsch, L.; Grisebach, H. Enzymatic reduction of (+)-dihydroflavonols to flavan-3,4-cis-diols with flower extracts from Matthiola incana and its role in anthocyanin biosynthesis (1985), Planta, 165, 284-287.
[Stafford 1982] Stafford, H.A.; Lester, H.H. Enzymic and nonenzymic reduction of (+)-dihydroquercetin to its 3,4,-diol (1982), Plant Physiol., 70, 695-698.
[Ishikura 1988] Ishikura, N.; Murakami, H.; Fujii, Y. Conversion of (+)-dihydroquercetin to 3,4-cis-leucocyanidin by a reductase extracted from cell suspension cultures of Cryptomeria japonica (1988), Plant Cell Physiol., 29, 795-799.
[Stafford 1984] Stafford, H.A.; Lester, H.H. Flavan-3-ol biosynthesis. The conversion of (+)-dihydroquercetin and flavan-3,4-cis-diol (leucocyanidin) to (+)-catechin by reductases extracted from cell suspension cultures of douglas fir (1984), Plant Physiol., 76, 184-186.
[Singh 1997] Singh, S.; McCallum, J.; Gruber, M.Y.; Towers, G.H.N.; Muir, A.D.; Bohm, B.A.; Koupai-Abyazani, M.R.; Glass, A.D.M. Biosynthesis of flavan-3-ols by leaf extracts of Onobrychis viciifolia (1997), Phytochemistry, 44, 425-432.
[Martens 2002] Martens, S.; Teeri, T.; Forkmann, G. Heterologous expression of dihydroflavonol 4-reductases from various plants (2002), FEBS Lett., 531, 453-458.
[Xie 2004] Xie, D.Y.; Jackson, L.A.; Cooper, J.D.; Ferreira, D.; Paiva, N.L. Molecular and biochemical analysis of two cDNA clones encoding dihydroflavonol-4-reductase from Medicago truncatula (2004), Plant Physiol., 134, 979-994.
[Takahashi 2006] Takahashi, H.; Hayashi, M.; Goto, F.; Sato, S.; Soga, T.; Nishioka, T.; Tomita, M.; Kawai-Yamada, M.; Uchimiya, H. Evaluation of metabolic alteration in transgenic rice overexpressing dihydroflavonol-4-reductase (2006), Ann. Bot., 98, 819-825.
[Shimada 2005] Shimada, N.; Sasaki, R.; Sato, S.; Kaneko, T.; Tabata, S.; Aoki, T.; Ayabe, S. A comprehensive analysis of six dihydroflavonol 4-reductases encoded by a gene cluster of the Lotus japonicus genome (2005), J. Exp. Bot., 56, 2573-2585.
[Lo Piero 2006] Lo Piero, A.R.; Puglisi, I.; Petrone, G. Gene characterization, analysis of expression and in vitro synthesis of dihydroflavonol 4-reductase from [Citrus sinensis (L.) Osbeck] (2006), Phytochemistry, 67, 684-695.
[Hayashi 2005] Hayashi, M.; Takahashi, H.; Tamura, K.; Huang, J.; Yu, L.H.; Kawai-Yamada, M.; Tezuka, T.; Uchimiya, H. Enhanced dihydroflavonol-4-reductase activity and NAD homeostasis leading to cell death tolerance in transgenic rice (2005), Proc. Natl. Acad. Sci. USA, 102, 7020-7025.
[Kim 2005] Kim, S.; Yoo, K.S.; Pike, L.M. Development of a PCR-based marker utilizing a deletion mutation in the dihydroflavonol 4-reductase (DFR) gene responsible for the lack of anthocyanin production in yellow onions (Allium cepa) (2005), Theor. Appl. Genet., 110, 588-595.
[Petit 2007] Petit, P.; Granier, T.; dEstaintot, B.L.; Manigand, C.; Bathany, K.; Schmitter, J.M.; Lauvergeat, V.; Hamdi, S.; Gallois, B. Crystal structure of grape dihydroflavonol 4-reductase, a key enzyme in flavonoid biosynthesis (2007), J. Mol. Biol., 368, 1345-1357.
[Eungwanichayapant 2009] Eungwanichayapant, P.D.; Popluechai, S. Accumulation of catechins in tea in relation to accumulation of mRNA from genes involved in catechin biosynthesis (2009), Plant Physiol. Biochem., 47, 94-97.
[Nakatsuka 2008] Nakatsuka, A.; Mizuta, D.; Kii, Y.; Miyajima, I.; Kobayashi, N. Isolation and expression analysis of flavonoid biosynthesis genes in evergreen azalea (2008), Sci. Hortic., 118, 314-320.
[Leonard 2008] Leonard, E.; Yan, Y.; Chemler, J.; Matern, U.; Martens, S.; Koffas, M. Characterization of dihydroflavonol 4-reductases for recombinant plant pigment biosynthesis applications (2008), Biocatal. Biotransform., 26, 243-251.
[Akhov 2009] Akhov, L.; Ashe, P.; Tan, Y.; Datla, R.; Selvaraj, G. Proanthocyanidin biosynthesis in the seed coat of yellow-seeded, canola quality Brassica napus YN01-429 is constrained at the committed step catalyzed by dihydroflavonol 4-reductase (2009), Botany, 87, 616-625.
[Cao 2010] Cao, S.; Hu, Z.; Zheng, Y.; Lu, B. Effect of BTH on anthocyanin content and activities of related enzymes in Strawberry after harvest (2010), J. Agric. Food Chem., 58, 5801-5805.
[Lee 2008] Lee, W.; You, J.; Chung, H.; Lee, Y.; Baek, N.; Yoo, J.; Park, Y. Molecular cloning and biochemical analysis of dihydroflavonol 4-reductase (DFR) from Brassica rapa ssp. pekinesis (Chinese cabbage) using a heterologous system (2008), J. Plant Biol., 51, 42-47.
[Singh 2009] Singh, K.; Kumar, S.; Yadav, S.; Ahuja, P. Characterization of dihydroflavonol 4-reductase cDNA in tea [Camellia sinensis (L.) O. Kuntze] (2009), Plant Biotechnol. Rep., 3, 95-101.
[Jung 2009] Jung, C.; Griffiths, H.; De Jong, D.; Cheng, S.; Bodis, M.; Kim, T.; De Jong, W. The potato developer (D) locus encodes an R2R3 MYB transcription factor that regulates expression of multiple anthocyanin structural genes in tuber skin (2009), Theor. Appl. Genet., 120, 45-57.
[Li 2012] Li, H.; Qiu, J.; Chen, F.; Lv, X.; Fu, C.; Zhao, D.; Hua, X.; Zhao, Q. Molecular characterization and expression analysis of dihydroflavonol 4-reductase (DFR) gene in Saussurea medusa (2012), Mol. Biol. Rep., 39, 2991-2999.
[Huang 2012] Huang, Y.; Gou, J.; Jia, Z.; Yang, L.; Sun, Y.; Xiao, X.; Song, F.; Luo, K. Molecular cloning and characterization of two genes encoding dihydroflavonol-4-reductase from Populus trichocarpa (2012), PLoS ONE, 7, e30364.
[Kumar 2013] Kumar, V.; Nadda, G.; Kumar, S.; Yadav, S. Transgenic Tobacco overexpressing tea cDNA encoding dihydroflavonol 4-reductase and anthocyanidin reductase induces early flowering and provides biotic stress tolerance (2013), PLoS ONE, 8, e65535.
[Bulut 2016] Bulut, D.; Duangdee, N.; Groeger, H.; Berkessel, A.; Hummel, W. Screening, molecular cloning, and biochemical characterization of an alcohol dehydrogenase from Pichia pastoris useful for the kinetic resolution of a racemic beta-hydroxy-beta-trifluoromethyl ketone (2016), ChemBioChem, 17, 1349-1358.
[Chen 2016] Chen, L.; Wang, T.; Guo, Q.; Zhang, X.; Song, L. Analysis on cloning of dihydroflavonol 4-reductase gene in capitulum of Chrysanthemum morifolium cv. Hangju and its expression characteristics (2016), Chin. Tradit. Herbal Drugs, 47, 1187-1192.
[Ahmed 2014] Ahmed, N.U.; Park, J.I.; Jung, H.J.; Yang, T.J.; Hur, Y.; Nou, I.S. Characterization of dihydroflavonol 4-reductase (DFR) genes and their association with cold and freezing stress in Brassica rapa (2014), Gene, 550, 46-55.
[Shin 2016] Shin, D.; Choi, M.; Kang, C.; Park, C.; Choi, S.; Park, Y. Overexpressing the wheat dihydroflavonol 4-reductase gene TaDFR increases anthocyanin accumulation in an Arabidopsis dfr mutant (2016), Genes Genomics, 38, 333-340.
[Miyagawa 2015] Miyagawa, N.; Miyahara, T.; Okamoto, M.; Hirose, Y.; Sakaguchi, K.; Hatano, S.; Ozeki, Y. Dihydroflavonol 4-reductase activity is associated with the intensity of flower colors in Delphinium (2015), Plant Biotechnol., 32, 249-255.
[Wendell 2016] Wendell, D.L.; Vaziri, A.; Shergill, G. The gene encoding dihydroflavonol 4-reductase is a candidate for the anthocyaninless locus of rapid cycling Brassica rapa (fast plants type) (2016), PLoS ONE, 11, e0161394.
[Hua 2013] Hua, C.; Linling, L.; Shuiyuan, C.; Fuliang, C.; Feng, X.; Honghui, Y.; Conghua, W. Molecular cloning and characterization of three genes encoding dihydroflavonol-4-reductase from Ginkgo biloba in anthocyanin biosynthetic pathway (2013), PLoS ONE, 8, e72017.
[Wang 2013] Wang, H.; Fan, W.; Li, H.; Yang, J.; Huang, J.; Zhang, P. Functional characterization of dihydroflavonol-4-reductase in anthocyanin biosynthesis of purple sweet potato underlies the direct evidence of anthocyanins function against abiotic stresses (2013), PLoS ONE, 8, e78484.
[Miosic 2014] Miosic, S.; Thill, J.; Milosevic, M.; Gosch, C.; Pober, S.; Molitor, C.; Ejaz, S.; Rompel, A.; Stich, K.; Halbwirth, H. Dihydroflavonol 4-reductase genes encode enzymes with contrasting substrate specificity and show divergent gene expression profiles in Fragaria species (2014), PLoS ONE, 9, e112707.
[Tian 2015a] Tian, J.; Han, Z.Y.; Zhang, J.; Hu, Y.; Song, T.; Yao, Y. The balance of expression of dihydroflavonol 4-reductase and flavonol synthase regulates flavonoid biosynthesis and red foliage coloration in crabapples (2015), Sci. Rep., 5, 12228.
[Viljoen 2013] Viljoen, C.; Snyman, M.; Spies, J. Identification and expression analysis of chalcone synthase and dihydroflavonol 4-reductase in Clivia miniata (2013), South Afr. J. Bot., 87, 18-21.
[Luo 2015] Luo, P.; Ning, G.; Wang, Z.; Shen, Y.; Jin, H.; Li, P.; Huang, S.; Zhao, J.; Bao, M. Disequilibrium of flavonol synthase and dihydroflavonol-4-reductase expression associated tightly to white vs. red color flower formation in plants (2015), Front. Plant Sci., 6, 1257 .
[Li 2014] Li, Q.; Wang, J.; Sun, H.Y.; Shang, X. Flower color patterning in pansy (Viola x wittrockiana Gams.) is caused by the differential expression of three genes from the anthocyanin pathway in acyanic and cyanic flower areas (2014), Plant Physiol. Biochem., 84, 134-141 .
[Tian 2015b] Tian, J.; Han, Z.Y.; Zhang, J.; Hu, Y.; Song, T.; Yao, Y. The balance of expression of dihydroflavonol 4-reductase and flavonol synthase regulates flavonoid biosynthesis and red foliage coloration in crabapples (2015), Sci. Rep., 5, 12228 .
[Fukushima 2015] Fukushima, A.; Nakamura, M.; Suzuki, H.; Saito, K.; Yamazaki, M. High-throughput sequencing and de novo assembly of red and green forms of the Perilla frutescens var. crispa transcriptome (2015), PLoS ONE, 10, e0129154 .
[Katsu 2017] Katsu, K.; Suzuki, R.; Tsuchiya, W.; Inagaki, N.; Yamazaki, T.; Hisano, T.; Yasui, Y.; Komori, T.; Koshio, M.; Kubota, S.; Walker, A.R.; Furukawa, K.; Matsui, K. A new buckwheat dihydroflavonol 4-reductase (DFR), with a unique substrate binding structure, has altered substrate specificity (2017), BMC Plant Biol., 17, 239 .
[Jiang 2020] Jiang, L.; Fan, Z.; Tong, R.; Zhou, X.; Li, J.; Yin, H. Functional diversification of the dihydroflavonol 4-reductase from Camellia nitidissima chi. In the control of polyphenol biosynthesis (2020), Genes (Basel), 11, 1341 .
[Ahmad 2020] Ahmad, N.; Li, T.; Liu, Y.; Hoang, N.; Ma, X.; Zhang, X.; Liu, J.; Yao, N.; Liu, X.; Li, H. Molecular and biochemical rhythms in dihydroflavonol 4-reductase-mediated regulation of leucoanthocyanidin biosynthesis in Carthamus tinctorius L (2020), Ind. Crops Prod., 156, 112838 .
[Liu 2019] Liu, H.; Lou, Q.; Ma, J.; Su, B.; Gao, Z.; Liu, Y. Cloning and functional characterization of dihydroflavonol 4-reductase gene involved in anthocyanidin biosynthesis of grape hyacinth (2019), Int. J. Mol. Sci., 20, 4743 .
[Lim 2020] Lim, S.; Park, B.; Kim, D.; Park, S.; Yang, J.; Jung, J.; Lee, J.; Lee, J. Cloning and functional characterization of dihydroflavonol 4-reductase gene involved in anthocyanin biosynthesis of chrysanthemum (2020), Int. J. Mol. Sci., 21, 1-17 .
[Xie 2018] Xie, S.; Zhao, T.; Zhang, Z.; Meng, J. Reduction of dihydrokaempferol by Vitis vinifera dihydroflavonol 4-reductase to produce orange pelargonidin-type anthocyanins (2018), J. Agric. Food Chem., 66, 3524-3532 .
[Duan 2019] Duan, L.; Pei, J.; Ren, Y.; Li, H.; Zhou, X.; Zhu, H.; Duanmu, D.; Wen, J.; Mysore, K.S.; Cao, Y.; Zhang, Z. A dihydroflavonol-4-reductase-like protein interacts with NFR5 and regulates rhizobial infection in Lotus japonicus (2019), Mol. Plant Microbe Interact., 32, 401-412 .
[Zhu 2018] Zhu, Y.; Peng, Q.; Li, K.; Xie, D.Y. Molecular cloning and functional characterization of a dihydroflavonol 4-reductase from Vitis bellula (2018), Molecules, 23, 861 .
[Mei 2019] Mei, X.; Zhou, C.; Zhang, W.; Rothenberg, D.O.; Wan, S.; Zhang, L. Comprehensive analysis of putative dihydroflavonol 4-reductase gene family in tea plant (2019), PLoS ONE, 14, e0227225 .
[Kaur 2020] Kaur, R.; Aslam, L.; Kapoor, N.; Mahajan, R. Identification and comparative expression analysis of chalcone synthase, flavanone 3-hydroxylase and dihydroflavonol 4-reductase genes in wild pomegranate (Punica granatum L.) organs (2020), Rev. Bras. Bot., 43, 883-896 .